Participants:
- 1,2-di-(9Z-octadecenoyl)-sn-glycero-3-phosphocholine [1,2-dioleoyl-sn-glycero-3-phosphocholine]: CHEBI:74669; formula C44H84NO8P, charge 0; SMILES CCCCCCCC/C=C\CCCCCCCC(=O)OC[C@H](COP(=O)([O-])OCC[N+](C)(C)C)OC(=O)CCCCCCC/C=C\CCCCCCCC
- 1-hexadecanoyl-sn-glycero-3-phosphocholine: CHEBI:72998; formula C24H50NO7P, charge 0; SMILES CCCCCCCCCCCCCCCC(=O)OC[C@@H](O)COP(=O)([O-])OCC[N+](C)(C)C
- 1-hexadecanoyl-2-(9Z-octadecenoyl)-sn-glycero-3-phosphocholine: CHEBI:73001; formula C42H82NO8P, charge 0; SMILES CCCCCCCC/C=C\CCCCCCCC(=O)O[C@H](COC(=O)CCCCCCCCCCCCCCC)COP(=O)([O-])OCC[N+](C)(C)C
- 1-(9Z-octadecenoyl)-sn-glycero-3-phosphocholine [1-O-oleoyl-sn-glycero-3-phosphocholine]: CHEBI:28610; formula C26H52NO7P, charge 0; SMILES CCCCCCCC/C=C\CCCCCCCC(=O)OC[C@@H](O)COP(=O)([O-])OCC[N+](C)(C)C
Reaction SMILES (left to right): CCCCCCCC/C=C\CCCCCCCC(=O)OC[C@H](COP(=O)([O-])OCC[N+](C)(C)C)OC(=O)CCCCCCC/C=C\CCCCCCCC.CCCCCCCCCCCCCCCC(=O)OC[C@@H](O)COP(=O)([O-])OCC[N+](C)(C)C>>CCCCCCCC/C=C\CCCCCCCC(=O)O[C@H](COC(=O)CCCCCCCCCCCCCCC)COP(=O)([O-])OCC[N+](C)(C)C.CCCCCCCC/C=C\CCCCCCCC(=O)OC[C@@H](O)COP(=O)([O-])OCC[N+](C)(C)C
Status: approved, chemically balanced.

Enzymes curated in Swiss-Prot (11 proteins, 11 organisms):
- Drosophila melanogaster (Fruit fly): Taz, Tafazzin (Q9V6G5; physiological direction left-to-right and right-to-left; experimental; PMID:19416660)
- Danio rerio (Zebrafish) (Brachydanio rerio): tafazzin, Tafazzin (F1QCP6; physiological direction left-to-right and right-to-left; by similarity)
- Dictyostelium discoideum (Social amoeba): taz, Taffazin (Q54DX7; physiological direction left-to-right and right-to-left; by similarity)
- Erythrocebus patas (Red guenon) (Cercopithecus patas): TAZ, Tafazzin (Q6IV76; physiological direction left-to-right and right-to-left; by similarity)
- Gorilla gorilla gorilla (Western lowland gorilla): TAFAZZIN, Tafazzin (Q6IV83; physiological direction left-to-right and right-to-left; by similarity)
- Homo sapiens (Human): TAFAZZIN, Tafazzin (Q16635; physiological direction left-to-right and right-to-left; curator inference; PMID:19700766)
- Macaca mulatta (Rhesus macaque): TAFAZZIN, Tafazzin (Q6IV77; physiological direction left-to-right and right-to-left; by similarity)
- Mus musculus (Mouse): Tafazzin, Tafazzin (Q91WF0; physiological direction left-to-right and right-to-left; by similarity)
- Pan troglodytes (Chimpanzee): TAFAZZIN, Tafazzin (Q6IV84; physiological direction left-to-right and right-to-left; by similarity)
- Pongo pygmaeus (Bornean orangutan): TAFAZZIN, Tafazzin (Q6IV82; physiological direction left-to-right and right-to-left; by similarity)
- Saimiri sciureus (Common squirrel monkey): TAZ, Tafazzin (Q6IV78; physiological direction left-to-right and right-to-left; by similarity)

Literature: PMID:19416660

These participants make up RHEA:43816: 1,2-di-(9Z-octadecenoyl)-sn-glycero-3-phosphocholine + 1-hexadecanoyl-sn-glycero-3-phosphocholine = 1-hexadecanoyl-2-(9Z-octadecenoyl)-sn-glycero-3-phosphocholine + 1-(9Z-octadecenoyl)-sn-glycero-3-phosphocholine
